BAP1, BON association protein 1 (Arabidopsis thaliana)
======================================================

Lipid-related gene in the LIPID MAPS Proteome Database (LMP009955). Gene ID 825291. UniProt Q941L2.

Synonyms: BON association protein 1
Summary: Encodes a protein with a C2 domain that binds to BON1 in yeast two hybrid analyses. Its ability to bind to phospholipids is enhanced by calcium ions. Involved in maintaining cell homeostasis.
Disruption Phenotype: Dwarf, twisted leaves and enhanced disease resistance to bacterial and oomycete pathogens in cv. Columbia when grown under constant loght at 22 degrees Celsius. No visible phenotype when grown at 28 degrees Celsius. Accelerated hypersensitive response (HR). Bap1 and bap2 double mutant is seedling lethal. {ECO:0000269 PubMed:17018034, ECO:0000269 PubMed:17631528}.
Function: Negative regulator of cell death and defense responses. Exhibits calcium-dependent phospholipid binding properties. {ECO:0000269 PubMed:17018034, ECO:0000269 PubMed:17631528}.
Induction: Down-regulated by high temperature. Up-regulated by salicylic acid, AgNO(3), chitin, cycloheximide, ozone, syringolin, salt stress and upon pathogen or nematode infection. {ECO:0000269 PubMed:11544183, ECO:0000269 PubMed:17018034, ECO:0000269 PubMed:17631528}.
Similarity: Contains 1 C2 domain. {ECO:0000305}.
Subcellular Location: Membrane {ECO:0000269 PubMed:17018034}; Peripheral membrane protein {ECO:0000269 PubMed:17018034}.
Subunit: Interacts with BON1 (via VWA domain), BON2 and BON3. {ECO:0000269 PubMed:11544183, ECO:0000269 PubMed:17018034, ECO:0000269 PubMed:17631528, ECO:0000269 PubMed:20634289}.
Tissue Specificity: Expressed in roots, leaves, stems and flowers. {ECO:0000269 PubMed:11544183}.
GO function: phospholipid binding (IDA)
GO process: cellular homeostasis (IPI); defense response (IEA); negative regulation of defense response (IMP); response to cold (IEP); response to heat (IEP); response to salicylic acid (IEP); response to temperature stimulus (IEP); response to wounding (IEP)
GO component: membrane (IDA)
Domains: C2 domain